ITGA4-ITGB1-THBS1 complex

Organism: Homo sapiens

Subunits:
Integrin alpha-4 (ITGA4, UniProt P13612). Integrins alpha-4/beta-1 (VLA-4) and alpha-4/beta-7 are receptors for fibronectin. They recognize one or more domains within the alternatively spliced CS-1 and CS-5 regions of fibronectin. They are also receptors for VCAM1. Integrin alpha-4/beta-1 recognizes the sequence Q-I-D-S in VCAM1. Integrin alpha-4/beta-7 is also a receptor for MADCAM1. It recognizes the sequence L-D-T in MADCAM1. On activated endothelial cells integrin VLA-4 triggers homotypic aggregation for most VLA-4-positive leukocyte cell lines. It may also participate in cytolytic T-cell interactions with target cells.
Integrin beta-1 (ITGB1, UniProt P05556)
Thrombospondin-1 (THBS1, UniProt P07996). Adhesive glycoprotein that mediates cell-to-cell and cell-to-matrix interactions. Binds heparin. May play a role in dentinogenesis and/or maintenance of dentin and dental pulp (By similarity). Ligand for CD36 mediating antiangiogenic properties. Plays a role in ER stress response, via its interaction with the activating transcription factor 6 alpha (ATF6) which produces adaptive ER stress response factors (By similarity).